Colchicine
Sus scrofa, Comparative Toxicogenomics Database, MeSH D003078

Colchicine results in decreased uptake of protein:
- AMBP (PMID 9019736)
